A compound

Properties:
Formula: C27H46O
Exact mass: 386.3549
Mol weight: 386.65

Classification:
Compounds with biological roles > Steroids > 27-Carbon atoms > Cholestane derivatives
Lipids > ST  Sterol lipids > ST01 Sterols > ST0101 Cholesterol and derivatives

Name of this compound: Allocholesterol
KEGG compound C15337
Also called: Coprostenol; 3beta-Hydroxycholest-4-ene; 4-Cholesten-3beta-ol

Cross-references:
CAS: 517-10-2
PubChem: 17396334
ChEBI: 79839
LIPIDMAPS: LMST01010352
J-GLOBAL: J15.457A
